EC 2.4.1.206: lactosylceramide 1,3-N-acetyl-beta-D-glucosaminyltransferase

Class: Transferases (EC 2.-.-.-) > Glycosyltransferases (EC 2.4.-.-) > Hexosyltransferases (EC 2.4.1.-)
Reaction catalysed:
- a beta-D-Gal-(1->4)-beta-D-Glc-(1<->1)-Cer(d18:1(4E)) + UDP-N-acetyl-alpha-D-glucosamine = a beta-D-GlcNAc-(1->3)-beta-D-Gal-(1->4)-beta-D-Glc-(1<->1)-Cer(d18:1(4E)) + UDP + H(+)
Rhea reactions: a beta-D-Gal-(1->4)-beta-D-Glc-(1<->1)-Cer(d18:1(4E)) + UDP-N-acetyl-alpha-D-glucosamine = a beta-D-GlcNAc-(1->3)-beta-D-Gal-(1->4)-beta-D-Glc-(1<->1)-Cer(d18:1(4E)) + UDP + H(+) (RHEA:13905)
Pathways recorded on its proteins:
- Protein modification; protein glycosylation (9)

Swiss-Prot proteins (9 in 7 organisms):
- Danio rerio (Zebrafish) (Brachydanio rerio): b3gnt5a (Q7T3S5), b3gnt5b (Q5XJP0)
- Homo sapiens (Human): B3GNT5 (Q9BYG0)
- Mus musculus (Mouse): B3gnt5 (Q8BGY6)
- Rattus norvegicus (Rat): B3gnt5 (Q99NB2)
- Sus scrofa (Pig): B3GNT5 (Q864U8)
- Xenopus laevis (African clawed frog): b3gnt5-a (Q5HZL5), b3gnt5-b (Q6DE15)
- Xenopus tropicalis (Western clawed frog) (Silurana tropicalis): b3gnt5 (Q6P3P5)
